T-tubule organization enabled by bin1b Drer
GO-CAM causal activity model. Organism: Danio rerio.
Gene products: bin1b

Activities:
1. activity of bin1b [mutant phenotype: PMID 24549043]
   is causally upstream of or within T-tubule organization [mutant phenotype: PMID 24549043]